Oip5 (MGI:MGI:1917895)
Organism: Mus musculus
Type: Gene Ontology causal activity model

Other statements:
- Oip5 (located in Cajal body) [PMID 17284516]
- Oip5 (located in chromatin) [PMID 17284516]
- Oip5 (located in chromocenter) [PMID 17284516]
- Oip5 (located in nucleus) [PMID 17284516]